A two step model for senescence triggered by a single critically short telomere
A two step model for senescence triggered by a single critically short telomere. Pauline Abdallah, et al. Nat Cell Biol. ;11(8):988-993. PMC4025917, F5

In absence of telomerase, cells containing a critically short telomere are allowed to prolong viability. This allows to define a pre-senescent state that can be modulated by genetic manipulations: RAD52 and MMS1 deletions abrogate this pre-senescent state and TEL1 deletion prolongs it. In the presence of telomerase, this would lead to telomerase recruitment and telomere elongation, –. In its absence, telomeres become a substrate for a Rad52p-, Mms1p-dependent processes that protect the telomeres and might abrogate the signaling pathway that activates senescence (e.g. sister chromatid recombination). We demonstrate that Mec1p binds, senses and signals the very short telomere. We speculate that pre-senescent cells switch to senescent cells when single-stranded subtelomeric sequences are exposed sufficiently to activate Mec1p pathway. This is expected to occur first at the shortest telomere.

Possible Homo sapiens genes, matched automatically to the figure's text: RAD52
